Stargazin-Glu1-mu2 complex
Homo sapiens, CORUM

Functions: regulation of AMPA receptor activity
Purification: pull down
Reference: PMID 24217640

Subunits (3):
- GRIA1 (glutamate ionotropic receptor AMPA type subunit 1): Glutamate receptor 1
- AP2M1 (adaptor related protein complex 2 subunit mu 1): AP-2 complex subunit mu
- CACNG2 (calcium voltage-gated channel auxiliary subunit gamma 2): Voltage-dependent calcium channel gamma-2 subunit
